Oxidative phosphorylation in Metridium senile (Brown sea anemone) (Frilled sea anemone)

Class: Energy metabolism

Member: Cytochrome c oxidase subunit 1, gene COI, UniProt Q35101, EC 7.1.1.9
  4 Fe(II)-[cytochrome c] + O2 + 8 H(+)(in) => 4 Fe(III)-[cytochrome c] + 2 H2O + 4 H(+)(out) [RHEA:11436]
  Cofactors: heme, Cu cation
  Location: Mitochondrion inner membrane; Multi-pass membrane protein
  Evidence for the pathway: by similarity
